Organism: Homo sapiens
Source: CORUM
Cell line: HEK293 cells
Purification: coimmunoprecipitation
Reference: PMID 22815787

Subunits (2):
- ERBB3 (erb-b2 receptor tyrosine kinase 3): Receptor tyrosine-protein kinase erbB-3
- L1CAM (L1 cell adhesion molecule): Neural cell adhesion molecule L1

Complex: ERBB3-SPG1 complex
During nervous system development different cell-to-cell communication mechanisms operate in parallel guiding migrating neurons and growing axons to generate complex arrays of neural circuits. Cross-regulatory interactions between different signalling pathways and redundancy between them can increase precision and fidelity of guidance systems. Immunoglobulin superfamily proteins of the NCAM and L1 families couple specific substrate recognition and cell adhesion with the activation of receptor tyrosine kinases. It has been shown that L1CAM binds physically erbB receptors. Different Ig-like domains located in the extracellular part of L1CAM can support this interaction. Binding of L1CAM to erbB enhances its response to neuregulins. L1CAM was able to physically interact with erbB3 in HEK293 cells.
Synonyms: HER3-L1CAM complex
Functions: ERBB3 signaling pathway; neuregulin receptor activity; ErbB-3 class receptor binding; regulation of ERBB signaling pathway
Disease: Mutations in the human L1-CAM gene are responsible for a complex neurodevelopmental condition, generally referred to as L1 syndrome. Several pathogenic L1-CAM mutations have been identified in humans that cause L1 syndrome in affected individuals without affecting the level of L1-CAM-mediated homophilic cell adhesion when tested in vitro (PMID:19617634).
